WHI2-PSR1 phosphatase complex
Organism: Saccharomyces cerevisiae S288C
Complex Portal accession: CPX-1317

Protein phosphatase complex required for full activation of the general stress response, possibly through the dephosphorylation of MSN2 (P33748). MSN2 is a transcription factor which binds to cis-acting STREs (stress response elements) in the promoter regions of many stress-responsive genes, and activates their transcription.

Gene Ontology: phosphoprotein phosphatase activity (GO:0004721); phosphatase complex (GO:1903293)

Components:
1. WHI2 (Growth regulation protein, UniProt P12611)
2. PSR1 (Phosphatase PSR1, UniProt Q07800)

EC: 3.1.3
Evidence: physical interaction evidence used in manual assertion (ECO:0000353); intact:EBI-977246